Regulated entity: Class I MHC:Antigen
Type: complex
Organism: Homo sapiens
Identifier: SIGNOR-C426
Members: peptide antigen, Class I MHC

Curated causal relations that act on it:
1. Class I MHC (complex: B2M, HLA1) is a component of Class I MHC:Antigen (complex).
  Evidence (PMID 33374673; Homo sapiens): The major histocompatibility complex (MHC) molecules, or human leukocyte antigens (HLA) in humans, bind these peptides to present them to T cells that recognise them with their surface T cell receptors (TCR).
2. peptide antigen (small molecule) is a component of Class I MHC:Antigen (complex).
  Evidence (PMID 33374673; Homo sapiens): The major histocompatibility complex (MHC) molecules, or human leukocyte antigens (HLA) in humans, bind these peptides to present them to T cells that recognise them with their surface T cell receptors (TCR).